Rubus occidentalis and Ellagic Acid Affect the Contractility of Penile Corpus Cavernosum Smooth Muscle through the Nitric Oxide-Cyclic Guanosine Monophosphate and Cyclic Adenosine 3′,5′-Monophosphate Signaling Pathway
Rubus occidentalis and Ellagic Acid Affect the Contractility of Penile Corpus Cavernosum Smooth Muscle through the Nitric Oxide-Cyclic Guanosine Monophosphate and Cyclic Adenosine 3′,5′-Monophosphate Signaling Pathway. Keshab Kumar Karna, et al. J Clin Med. 2022 May;11(10):2947. PMC9148017, F7

Schematic diagram showing the relaxant effects of ROE and EA on rabbit PCCSM, as mediated by the NO-cGMp and cAMp signaling pathways. ROE: Rubus occidentalis extract, EA: ellagic acid, L-NAME: Nω-nitro-L-arginine methyl ester hydrochloride, ODQ: 1H-[1,2,4]oxadiazolo[4,3-a]quinoxalin-1-one, MDL 12330A: MDL 12330A hydrochloride, H-89: H-89 dihydrochloride hydrate, NO: nitric oxide, GTP: guanosine triphosphate, cGMP: cyclic guanosine monophosphate, PKG: protein kinase G, ATP: adenosine triphosphate, cAMP: adenosine 3′,5′-cyclic monophosphate.
